Curated chemical-gene interactions, Comparative Toxicogenomics Database
Organism: Rattus norvegicus

Interactions in context:
- the compound inhibits the reaction [Dinoprostone results in decreased phosphorylation of AKT1 protein] (PMID 18056380)
- the compound inhibits the reaction [Dinoprostone results in increased activity of PTEN protein] (PMID 18056380)

Effects on cell and tissue processes:
- the compound inhibits the reaction [8-(4-chloro-phenylthio)-2'-O-methyladenosine-3'-5'-cyclic monophosphate results in increased negative regulation of phagocytosis], in Lung, Macrophages, Alveolar (PMID 18056380)
- the compound inhibits the reaction [Dinoprostone results in increased negative regulation of phagocytosis], in Lung, Macrophages, Alveolar (PMID 18056380)

Compound: oxodiperoxo(pyridine-2-carboxylate)vanadate(V) (MeSH C119540)
